Organism: Homo sapiens

Complexes listed under this subunit:
1. Rab11Fip2-Ap2a complex: [this subunit], AP2A1, RAB11FIP2 [Compleat; PMID 12364336]

Subunit: AP2A2